# AphB regulon

Organism: Vibrio cholerae O1 biovar El Tor str. N16961
Source: CollecTF

Activated targets (5):
- VC0770: site TGTAACTAACTGTTTCA at NC_002505.1:825166-825182, Beta-gal reporter assay, DNA-array expression analysis, EMSA [PMID:20562308 ], PMID 20562308
- VC0278: site AACAACCTAAGTTTGCA at NC_002505.1:283247-283263, Beta-gal reporter assay, DNA-array expression analysis, EMSA [PMID:20562308 ], PMID 20562308
- VC1901: site AGCAAAATAAACTTACT at NC_002505.1:2049159-2049175, Beta-gal reporter assay, DNA-array expression analysis, EMSA [PMID:20562308 ], PMID 20562308
- VCA0526: site TGGAAATCAATATTTCA at NC_002506.1:460987-461003, Beta-gal reporter assay, DNA-array expression analysis, EMSA [PMID:20562308 ], PMID 20562308
- VCA0274: site TAGAATCTTATATTCCG at NC_002506.1:291158-291174, Beta-gal reporter assay, DNA-array expression analysis, EMSA [PMID:20562308 ], PMID 20562308

Regulator gene: Q9KT56
